Hordatine B
KEGG compound C08308

## Properties
- Formula: C29H40N8O5
- Exact mass: 580.3122
- Mol weight: 580.68

## Reactions
- 2 Feruloylagmatine <=> Hordatine B (R12994)

## Pathways
- Biosynthesis of various plant secondary metabolites (map00999)
- Metabolic pathways (map01100)
- Biosynthesis of secondary metabolites (map01110)

## Classification
- Phytochemical compounds > Amino acid related compounds > Others > Amines
- Secondary metabolites in pathway maps [br08011.html] > Biosynthetic pathways and modules of secondary metabolites

## Cross-references
- CAS: 10502-21-3
- PubChem: 10506
- KNApSAcK: C00001416
- NIKKAJI: J244.767C
